Proposed mechanism of melatonin-mediated modulation of the lipid metabolism pathway in hamsters fed an HFD
Melatonin Improves Fatty Liver Syndrome by Inhibiting the Lipogenesis Pathway in Hamsters with High-Fat Diet-Induced Hyperlipidemia. Tzu-Hsuan Ou, et al. Nutrients. 2019 Apr;11(4):748. PMC6520679, Figure 6

Proposed mechanism of melatonin-mediated modulation of the lipid metabolism pathway in hamsters fed an HFD. The effects of melatonin on the fatty liver of hamsters fed an HFD may occur through inhibition of metabolic enzymes of the lipogenic pathway and lipid oxidative pathway. The diagram demonstrates that melatonin might inhibit the lipogenic enzymes ACC and FAS during cholesterol synthesis.

Candidate Mus musculus genes, from OCR of the figure and alias matching: Ppara, Acc, Fas
